Possible Homo sapiens genes, matched automatically to the figure's text: EGF, TGFA, MIR513C, STAT1, AR, ERBB2, SRC, MIR634, CRK, BTC, JUN, UNK, HBEGF, MYC, GRB2, MTOR, GAB1, ERBB4, BAD, MIR887, MCL1, ITPR2, SHE

Caption: ERBB signaling pathway is highly activated in AA PCa specimens. Differentially expressed mRNAs (identified by Global test or Global test plus ANOVA (indicated by asterisk) and miRNAs (identified by ANOVA or paired t-test) populating the ERBB signaling pathway in (A) AA PCa and (B) EA PCa. Up- (in red) and down-regulated (in green) miRNAs with underline representing population-specific miRNAs, while miRNAs not underlined represent population-enriched (red) or -depleted (green) miRNAs. The same coloring and underlining scheme is used for differentially expressed mRNAs. ERBB pathway in AA PCa (A) is more highly activated compared to EA PCa (B) as determined by GO-Elite. Eight novel reciprocal miRNA-mRNA pairings are highlighted, including miR-133a/MCL1, miR-96/FOXO3A, miR-513c/STAT1, miR-34a/PPP2R2A, miR-145/ITPR2, miR-145/MKK4, miR-634/MKK4 and miR-129*/MKK4. MiRNAs listed in boxes represent the population-specific (underlined) or -enriched/depleted miRNAs predicted to target genes in the ERBB signaling pathway belonging to positively or negatively correlated pairings or non-differentially expressed targets (see ).
Paper: Identification and Functional Validation of Reciprocal microRNA-mRNA Pairings in African American Prostate Cancer Disparities. Bi-Dar Wang, et al. Clin Cancer Res. ;21(21):4970-4984. PMC4631799, Figure 2
Pathway figure: ERBB signaling pathway is highly activated in AA PCa specimens
